Caption: Rap1A activates PLCε at the perinuclear membrane. Following β-adrenergic receptor stimulation, Gαs activates adenylyl cyclase to produce cAMP. The cAMP activates Epac, a GEF for Rap1A. Rap1A•GTP in turn binds to the PLCε RA2 domain, translocating and activating the lipase at the perinuclear membrane. The complex is stabilized at the membrane through interactions between the PLCε Ras association domains and mAKAP (not shown). PLCε hydrolyzes PI4P, generating IP2 and DAG, the latter of which activates PKC and PKD. Under normal conditions, this pathway maximizes cardiac contractility. Sustained activation is proposed to be driven by a feed-forward loop in which the GEF activity of PLCε creates a local pool of activated Rap1A, which in turn binds the lipase to stimulate PI4P hydrolysis. Ultimately, this leads to increased transcription of genes that drive cardiac hypertrophy. PI4P is shown in purple and IP2 is shown in light bluespheres. PLCε domains are colored as in Figure 1A. DAG, diacylglycerol; IP2, inositol-1,4-phosphate, GEF, guanine nucleotide exchange factor; PKC, protein kinase C; PKD, protein kinase D; PLCε, phospholipase Cε
Paper: Structural insights into Phospholipase Cε activity and regulation. Ketaki A. Mahurkar, et al. J Biol Chem. 2026 Apr;302(4). PMC13022664, F4
Pathway figure: Rap1A activates PLCE at the perinuclear membrane
